5,6,7,8-tetrahydrofolic acid
Homo sapiens, Comparative Toxicogenomics Database, MeSH C030371

5,6,7,8-tetrahydrofolic acid results in decreased expression of mRNA:
- IGF1R (PMID 16728583)

Interactions in context:
- ALDH1L2 protein results in increased chemical synthesis of 5,6,7,8-tetrahydrofolic acid (PMID 21238436)
- 5,6,7,8-tetrahydrofolic acid inhibits the reaction [Methotrexate results in increased activity of ALPI protein] (PMID 16598758)
- 5,6,7,8-tetrahydrofolic acid inhibits the reaction [Methotrexate results in decreased expression of MTR protein] (PMID 16598758)
- [Thymidine co-treated with Hypoxanthine co-treated with 5,6,7,8-tetrahydrofolic acid] inhibits the reaction [Methotrexate results in decreased expression of MTR protein] (PMID 16598758)

Effects on cell and tissue processes:
- [Methotrexate results in decreased folic acid metabolic process] which results in decreased abundance of 5,6,7,8-tetrahydrofolic acid, in Endothelial Cells, Cell Line (PMID 19152916)
- [Methotrexate results in decreased folic acid metabolic process] which results in decreased abundance of 5,6,7,8-tetrahydrofolic acid, in Human Umbilical Vein Endothelial Cells, Cell Line (PMID 24657277)
